S-adenosyl-L-methionine biosynthesis in Zea mays (Maize)

Class: Amino-acid biosynthesis

Sub-pathway: S-adenosyl-L-methionine from L-methionine
Step 1 of 1: Probable S-adenosylmethionine synthase, gene METK, UniProt P80616, EC 2.5.1.6
  L-methionine + ATP + H2O = S-adenosyl-L-methionine + phosphate + diphosphate [RHEA:21080]
  Cofactors: Mn(2+), Mg(2+), Co(2+), K(+)
  Location: Cytoplasm
  Evidence for the pathway: by similarity
